Golgi apparatus
Organism: Homo sapiens
Source: HumanCellMap, localization

Members (146):
- ABCA3, ACBD3, APLP2, APRT, ARCN1, ARFGAP2, ARFGAP3, ARFIP1, ARFIP2, ATP2C1, BET1L, BSDC1, CANT1, CBR1, CCDC168, CERT1, COG1, COG2, COG3, COG4, COG5, COPA, COPB1, COPB2, COPE, COPG1, COPG2, CPD, CUX1, DSC3, EBAG9, EPHB3, ERC2, ERGIC2, ERGIC3, FAM114A2, FAM219A, FGFRL1, FZD6, GBF1, GCC1, GCC2, GGA1, GGA3, GINM1, GJA1, GJC1, GOLGA2, GOLGA3, GOLGA4
- GOLGA5, GOLGB1, GOPC, GORAB, GORASP2, GOSR1, GPR107, GPR108, HGS, HIP1, HOOK3, IFNGR1, IFT20, ITM2B, ITM2C, JAK1, KCT2, LINGO1, LRBA, LRP5, LRP6, MB21D2, MON2, MTMR9, MYOF, NBR1, NEO1, NETO2, NLGN1, NLGN2, PDXDC1, PGK1, PLD3, PLEKHA3, PRKCI, RAB12, RAB5A, RABGGTA, RER1, RGP1, RHBDD2, RHBDD3, RIC1, RNF149, ROBO1, SCAMP4, SCOC, SCYL1, SCYL3, SEC13
- SEC23A, SEC23B, SEC23IP, SEC24A, SEC24B, SEC24C, SEC31A, SFT2D3, SGMS1, SLC20A1, SLC30A5, SLC30A6, SLC30A7, SLC35A2, SLC35B2, SLC35E1, SLC4A2, SLC6A15, SQSTM1, STAM, STAM2, STEAP1, STOM, STX10, TFG, TJAP1, TMEM115, TMEM165, TMEM59, TMEM87A, TMF1, TOM1L2, TRAPPC11, TRAPPC12, TRIP11, UBA52, UBIAD1, UNC5B, UNC5C, USO1, USP8, VPS13B, VPS54, YIPF3, ZDHHC13, ZFPL1